Sophisticated genetic and epigenetic engineering strategies designed to address the multifaceted challenges of treating solid tumors with CAR T cells, ranging from target recognition to persistence in the immunosuppressive tumor microenvironment
The trinity of T cell engagement: navigating the molecular and clinical landscape of CAR-T, TILs, and TCEs in the war against cancer. Qiang Yang, et al. Front Immunol. 2026 Jun 01;17(NA). PMC13265500, F7

Sophisticated genetic and epigenetic engineering strategies designed to address the multifaceted challenges of treating solid tumors with CAR T cells, ranging from target recognition to persistence in the immunosuppressive tumor microenvironment. Addressing Tumor Heterogeneity for Precise Targeting. The entire engineering process is initiated in response to ‘The Antigen Heterogeneity Problem’, which remains a fundamental obstacle in solid tumor therapy. As shown in the figure, a tumor mass is not uniform but is composed of distinct subclones expressing different combinations of ‘Antigen A,’ ‘Antigen B,’ and ‘Antigen A+B.’ Conventionally targeting a single antigen creates a significant off-target risk, as single-antigen CAR T cells may kill normal healthy tissues that also express that antigen. To overcome this, intricate genetic logic circuits are engineered into T cells for dual antigen control. The central module, ‘synNotch Logic-Gated Recognition’, utilizes a synthetic Notch (synNotch) receptor system. A first receptor on the T cell binds specifically to Antigen A on a tumor cell. This binding trigger localized proteolytic cleavage and the subsequent release of a membrane-anchored transcription factor. This released transcription factor then translocates to the T cell’s nucleus, where it directly drives the induced expression of a CAR targeting Antigen B. This elegant ‘AND-gate logic’ circuit ensures that the second, activating CAR is only expressed when the primary target, Antigen A, is present, providing ‘Precise Cytotoxic Activation’. The T cell is then activated only by tumor cells expressing both ‘Antigen A+B’, leading to highly ‘Precision killing’ of double-positive tumor cells while sparing cells that express only one of the antigens, thereby minimizing off-tumor toxicity. Overcoming Immunosuppression and Preventing Exhaustion. Beyond precise recognition, T cells must navigate and overcome the tumor’s defense mechanisms. One powerful approach is ‘Switch Receptor Signal Reversal’, which utilizes a chimeric PD-1/CD28 switch receptor. By fusing the PD-1 extracellular inhibitory receptor domain to the CD28 co-stimulatory domain, the inhibitory signal from tumor-cell PD-L1 binding is not only blocked but actively converted (signal inversion) into a co-stimulatory signal. This results in enhanced activation with increased proliferation, cytokine production, and enhanced resistance to suppression within the TME, effectively turning a tumor’s shield into anactivating co-stimulatory cue. Finally, to address the long-term limitation of T cell exhaustion, the diagram illustrates ‘Epigenetic Reprogramming’. Within the T cell nucleus, multiplex targeting via CRISPR-Cas9 is used to knock out or modify key epigenetic regulators, such as DNA methyltransferase DNMT3A and methylcytosine dioxygenase TET, as well as inhibitory receptors like PDCD1 (encoding PD-1). This fundamental epigenetic reprogramming prevents ‘exhaustion-associated closure’ and maintains a functionally active ‘open chromatin’ state. This open chromatin effectively blocks key exhaustion-driving signaling pathways, such as TOX/NR4A signaling, leading to ‘Exhaustion resistance’ and ensuring ‘Sustained Functionality’ The collective outcomes of these engineering strategies are visualized in the far right of the figure, demonstrating ‘Sustained Functionality’ and a dramatic ‘Serial Killing Capacity’. These exhaustion-resistant T cells exhibit a ‘durable response’ with ‘prolonged proliferation’ and ‘long-term persistence’ within the tumor, allowing a single T cell to continuously and sequentially eliminate multiple tumor cells, achieving multi-round ‘serial killing’ without becoming functionally exhausted, ultimately driving more durable antitumor responses

Automatic matches of the figure's words to Homo sapiens gene names (unchecked): CD28, TOX, DNMT3A
